MNXR153918: 3-dehydro-deoxycholic acid transport via bicarbonate countertransport

Reaction: 3-dehydro-Deoxycholate [side 1] + hydrogencarbonate [side 2] = 3-dehydro-Deoxycholate [side 2] + hydrogencarbonate [side 1]
Mass and charge balanced. Transport between compartments.
Compounds:
- 3-dehydro-Deoxycholate (MNXM1091752; biggM:3dhdchol)
- hydrogencarbonate (MNXM1094693; chebi:17544), CHO3, charge -1, SMILES [H]OC(=O)[O-]

The same reaction in each source database:
- BiGG 3DHDCAt (3-dehydro-deoxycholic acid transport via bicarbonate countertransport): Bicarbonate [extracellular] + 3-dehydro-Deoxycholate [cytosol] = Bicarbonate [cytosol] + 3-dehydro-Deoxycholate [extracellular]
